Organism: Mus musculus

Receptors in cell-cell communication lists:
1. Tie1 (Tyrosine-protein kinase receptor Tie-1): listed by Cain 2020, LIANA mouse consensus, OmniPath ligrecextra, Skelly 2018; PMID 32196115
2. Cdh11 (Cadherin-11): listed by CellChatDB v2, ConnectomeDB2025, LIANA mouse consensus; ANGPTL signalling; secreted signaling; PMID 30049845, 28740178
3. Cdh5 (Cadherin-5): listed by CellChatDB v2, ConnectomeDB2025, LIANA mouse consensus; ANGPTL signalling; secreted signaling; inferred from the human pair; PMID 30049845, 21841165
4. Sdc1 (Syndecan-1): listed by CellChatDB v2, ConnectomeDB2025, LIANA mouse consensus; ANGPTL signalling; secreted signaling; PMID 29017031
5. Sdc2 (Syndecan-2): listed by CellChatDB v2, ConnectomeDB2025, LIANA mouse consensus; ANGPTL signalling; secreted signaling; PMID 29017031
6. Sdc3 (Syndecan-3): listed by CellChatDB v2, ConnectomeDB2025, LIANA mouse consensus; ANGPTL signalling; secreted signaling; PMID 29017031
7. Sdc4 (Syndecan-4): listed by CellChatDB v2, ConnectomeDB2025, LIANA mouse consensus; ANGPTL signalling; secreted signaling; inferred from the human pair; PMID 29017031
8. Itga5+Itgb1: listed by CellChatDB v2, LIANA mouse consensus; ANGPTL signalling; secreted signaling; PMID 30049845
9. Itgav+Itgb3: listed by CellChatDB v2, LIANA mouse consensus; ANGPTL signalling; secreted signaling; PMID 30049845
10. B1AWS8: listed by OmniPath ligrecextra
11. Cldn5 (Claudin-5): listed by ConnectomeDB2025; inferred from the human pair; PMID 21841165
12. Gpihbp1 (Glycosylphosphatidylinositol-anchored high density lipoprotein-binding protein 1): listed by CellTalkDB; PMID 32029511
13. Itga5 (Integrin alpha-5): listed by ConnectomeDB2025; inferred from the human pair; PMID 21841165
14. Itgb1 (Integrin beta-1): listed by ConnectomeDB2025; inferred from the human pair; PMID 20952587
15. Itgb5 (Integrin beta-5): listed by ConnectomeDB2025; inferred from the human pair; PMID 20952587
16. Lepr (Leptin receptor): listed by ConnectomeDB2025; PMID 38147550
17. Nrp2 (Neuropilin-2): listed by ConnectomeDB2025; inferred from the human pair; PMID 31545295

Ligand: Angptl4
Protein name: Angiopoietin-related protein 4